TYC1 (SGD:S000028605)
Organism: Saccharomyces cerevisiae S288C
Type: Gene Ontology causal activity model

Annotated activities:
- TYC1 has anaphase-promoting complex binding; input CDC16 [physical interaction: PMID 29883473]
- TYC1 has identical protein binding; occurs in microtubule cytoskeleton; part of protein polymerization [direct assay: PMID 42353152]
- TYC1 acts in negative regulation of protein ubiquitination (input Anaphase-Promoting Complex, CDC20 variant) [direct assay, mutant phenotype: PMID 29883473]
- TYC1 acts in negative regulation of microtubule depolymerization (occurs in microtubule cytoskeleton) [physical interaction: PMID 42353152]
- TYC1 has ubiquitin ligase inhibitor activity; input Anaphase-Promoting Complex, CDH1 variant [direct assay: PMID 29883473]
- TYC1 has ubiquitin ligase inhibitor activity; input Anaphase-Promoting Complex, CDC20 variant [direct assay: PMID 29883473]